6-deoxo-28-nortyphasterol + reduced [NADPH--hemoprotein reductase] + O2 = 6alpha-hydroxy-28-nortyphasterol + oxidized [NADPH--hemoprotein reductase] + H2O + H(+)
Rhea reaction RHEA:70139

Left side:
- 6-deoxo-28-nortyphasterol: CHEBI:188992; formula C27H48O3, charge 0; SMILES CC(C)C[C@@H](O)[C@H](O)[C@@H](C)[C@H]1CC[C@H]2[C@@H]3CC[C@H]4C[C@H](O)CC[C@]4(C)[C@H]3CC[C@]12C
- reduced [NADPH--hemoprotein reductase]: GENERIC:11964; reactive part FMNH2 (CHEBI:57618)
- O2 [dioxygen]: CHEBI:15379; formula O2, charge 0; SMILES O=O
Right side:
- 6alpha-hydroxy-28-nortyphasterol [6α-hydroxy-28-nortyphasterol]: CHEBI:188993; formula C27H48O4, charge 0; SMILES CC(C)C[C@@H](O)[C@H](O)[C@@H](C)[C@H]1CC[C@H]2[C@@H]3C[C@H](O)[C@H]4C[C@H](O)CC[C@]4(C)[C@H]3CC[C@]12C
- oxidized [NADPH--hemoprotein reductase]: GENERIC:11965; reactive part FMN (CHEBI:58210)
- H2O [water]: CHEBI:15377; formula H2O, charge 0; SMILES O
- H(+) [hydron]: CHEBI:15378; formula H, charge 1; SMILES [H+]
Reaction SMILES (left to right): [H][C@@]12CC[C@]3([H])[C@]([H])(CC[C@@]4(C)[C@@]3([H])CC[C@]4([H])[C@H](C)[C@@H](O)[C@H](O)CC(C)C)[C@@]1(C)CC[C@@H](O)C2.CC1=C(C)C=C2C(=C1)NC1=C(NC(=O)NC1=O)N2C[C@H](O)[C@H](O)[C@H](O)COP(=O)([O-])[O-].O=O>>[H][C@@]12C[C@H](O)[C@@]3([H])C[C@H](O)CC[C@]3(C)[C@@]1([H])CC[C@@]1(C)[C@@]2([H])CC[C@]1([H])[C@H](C)[C@@H](O)[C@H](O)CC(C)C.CC1=C(C)C=C2C(=C1)/N=C1/C(=O)[N-]C(=O)N=C1N2C[C@H](O)[C@H](O)[C@H](O)COP(=O)([O-])[O-].[H]O[H].[H+]
Status: approved, chemically balanced.
Comment: RHEA:70139 part of RHEA:70135

Enzymes curated in Swiss-Prot (1 proteins, 1 organisms):
- Arabidopsis thaliana (Mouse-ear cress): CYP85A2, Cytochrome P450 85A2 (Q940V4; physiological direction left-to-right; experimental; PMID:11402205)

Literature: PMID:22170941
